alpha-Neu5Ac-(2->8)-alpha-Neu5Ac-(2->3)-beta-Gal-(1->3)-beta-GalNAc-(1->4)-beta-Gal-(1->4)-beta-Glc-(1<->1')-Cer (Homo sapiens): relations recorded in Recon X
These relations were computed from reaction records, so a cited paper may support only one of the underlying steps.

alpha-Neu5Ac-(2->8)-alpha-Neu5Ac-(2->3)-beta-Gal-(1->3)-beta-GalNAc-(1->4)-beta-Gal-(1->4)-beta-Glc-(1<->1')-Cer is produced from CMP-N-acetyl-beta-neuraminate(2-) [PMID 9199191]; alpha-Neu5Ac-(2->3)-beta-D-Gal-(1->3)-beta-D-GalNAc-(1->4)-beta-D-Gal-(1->4)-beta-D-Glc-(1<->1')-Cer [PMID 9199191].